DAAM1 (Homo sapiens): relations recorded in PhosphoSitePlus

DAAM1 has its phosphorylation controlled by SRC [PMID 31406243].